One subsystem of OptFlux repository model AraGEM, a genome-scale metabolic model of Arabidopsis thaliana: 2 reactions.

1. RN04_m
   2.4 Orthophosphate_m + 2.4 ADP_m + NADH + H+_m + 0.5 Oxygen_m → H2O_m + NAD+ + 2.4 ATP_m  (mitochondrion)

2. RN05_m
   1.5 Orthophosphate_m + 1.5 ADP_m + FADH2 + 0.5 Oxygen_m → H2O_m + FAD + 1.5 ATP_m  (mitochondrion)

Subsystem: Oxidative phosphorilation (overall in mitochondria)